α-solanine/α-chaconine biosynthesis

9 reactions in ModelSEED biochemistry, ordered through shared intermediates.

1. RXN-8875.c (rxn25204): UDP-galactose + Solanidine <=> UDP + H+ + beta-D-Galactopyranoside, (3beta)-solanid-5-en-3-yl. EC 2.4.1.-; dG'0 -0.9 +/- 0.6 kcal/mol (eQuilibrator)
2. RXN-8880.c (rxn25205): beta-D-Galactopyranoside, (3beta)-solanid-5-en-3-yl + UDP-GLUCOSE <=> UDP + H+ + beta-solanine. dG'0 -2.1 +/- 0.5 kcal/mol (eQuilibrator)
3. RXN-8884.c (rxn25211): UDP-L-rhamnose + beta-solanine <=> UDP + H+ + alpha-solanine. EC 2.4.1.-; dG'0 -2.1 +/- 0.5 kcal/mol (eQuilibrator)
4. RXN-8882.c (rxn25208): Solanidine + UDP-GLUCOSE <=> UDP + H+ + beta-D-Glucopyranoside, (3beta)-solanid-5-en-3-yl. EC 2.4.1.-; dG'0 -2.1 +/- 0.5 kcal/mol (eQuilibrator)
5. RXN-8881.c (rxn25207): UDP-L-rhamnose + beta-D-Glucopyranoside, (3beta)-solanid-5-en-3-yl <=> UDP + H+ + beta(1)-Chaconine. dG'0 -2.1 +/- 0.5 kcal/mol (eQuilibrator)
6. RXN-8883.c (rxn25210): UDP-L-rhamnose + beta(1)-Chaconine <=> UDP + H+ + alpha-Chaconine. EC 2.4.1.-; dG'0 -2.1 +/- 0.5 kcal/mol (eQuilibrator)
7. RXN-8882.c.metaexp.CPD-12575 (rxn37376): UDP-glucose + Solanidine <=> UDP + H+ + beta-D-Glucopyranoside, (3beta)-solanid-5-en-3-yl. EC 2.4.1.-; dG'0 -1.4 +/- 0.6 kcal/mol (eQuilibrator)
8. unnamed reaction (rxn47992): Solanidine + UDP-D-galactopyranose <=> UDP + H+ + beta-D-Galactopyranoside, (3beta)-solanid-5-en-3-yl. dG'0 -1.5 +/- 0.5 kcal/mol (eQuilibrator)
9. RXN-8880.c.metaexp.CPD-12575 (rxn37375): UDP-glucose + beta-D-Galactopyranoside, (3beta)-solanid-5-en-3-yl <=> UDP + H+ + beta-solanine. dG'0 -1.4 +/- 0.6 kcal/mol (eQuilibrator)

Classes: Alkaloid Biosynthesis; Nitrogen-Containing Secondary Compound Biosynthesis; Secondary Metabolite Biosynthesis